The Globular Ferritin Nanopore Sensor (GFNS) Family (TC 1.A.155)

Transporter Classification Database family. Class 1: Channels/Pores; subclass 1.A: α-Type Channels.

The Globular Ferritin Nanopore Sensor (GFNS) Family

Traditional barrel-shaped protein channels are preferred for constructing nanopore sensors, which may miss protein candidates in non-barrel structures. Yin et al. 2025 demonstrated that globular ferritin displays excellent membrane-insertion capacity and stable transmembrane ionic current owing to its hydrophobic four-fold channels were discovered as three-fold channels. The ionic current rectification and voltage-gating characteristics are found in single-ferritin ionic current measurement. Notably, the ferritin is used as a nanopore sensor, by which high resolution discrimination of L-cysteine, L-homocysteine, and cysteine-containing dipeptides with the assistance of equivalent Cu2+. The mechanistic studies by multiple controlled experiments and quantum mechanics/all-atom/coarse-grained multiscale MD simulations revealed that analytes are synergistically captured by His114, Cys126, and Glu130 within the C3 channel, causing the current blockage signals. The promising ferritin nanopore sensor provides a guide to discovering new protein nanopores without shape restrictions (Yin et al. 2025).

Ferritin, a globular intracellular protein that acts as the main reservoir for iron, plays a role in malignancies that are associated with increased plasma ferritin concentrations. A number of studies show that tumor cells express high levels of transferrin receptors (TfR). Increased TfR expression was observed in prostate carcinoma. Apoferritin (APO) can be used as a protein nanotransporter into which a suitable medicinal substance can be encapsulated. Nanoparticles increase the permeability of tumor cells to nanotransporters and have a photothermal effect. Encapsulated doxorubicin (DOX) in APO and modification of the resulting APO/DOX with gold (AuNPs) and silver nanoparticles prepared by green synthesis increased its effectiveness (Čížek et al. 2019). Chitosan nanotransporters of anthracycline antibiotics with a zinc modified surface, for a specific interaction with metallothionein, seems to also be effective (Skaličková et al. 2017). The functionalization of gold nanoparticles on the surface of doxorubicin-encapsulated liposomes has been optimized (Choubdar et al. 2022; Torres et al. 2025).